Spiperone
Simiiformes sp., Comparative Toxicogenomics Database, MeSH D013134

Spiperone binds to protein:
- DRD2 (PMID 2953603)
